vadimezan
Homo sapiens, Comparative Toxicogenomics Database, MeSH C066668

Interactions in context:
- ABCC1 protein affects the export of vadimezan metabolite (PMID 15784341)
- ABCC1 protein affects the transport of vadimezan analog (PMID 15282097)
- ABCC2 protein affects the export of vadimezan metabolite (PMID 15784341)
- ABCC2 protein affects the transport of vadimezan analog (PMID 15282097)
- Acridines analog inhibits the reaction [CYP1A2 protein results in increased oxidation of vadimezan] (PMID 16120190)
- CYP1A2 protein results in increased oxidation of vadimezan (PMID 16120190)
